VEGF in MRP1 expression
The reversal of MRP1 expression induced by low-frequency and low-intensity ultrasound and curcumin mediated by VEGF in brain glioma. Lei Yao, et al. Onco Targets Ther. 2019;12:3581-3593. PMC6526172, F9

Effects of VEGF in MRP1 expression. LFLIU and curcumin acted synergistically in their antitumor effects by down-regulating the expressions of MRP1, in which the VEGF/PI3K/Akt/NF-kB signaling pathway may be involved in this regulation.Abbreviations: VEGFR2, Vascular Endothelial Growth Factor Receptor 2; ATP, Adenosine triphosphate; ADP, Adenosine diphosphate; DNA, Deoxyribonucleic acid;)

Text mining of the figure suggests these Homo sapiens genes: PIK3R3, PIK3CB, PIK3CD, PIK3CG, AKT2, WDTC1, AKT3, AKT1, PIK3R4, PIK3CA, CD9, VEGFD, PGF, VEGFA, PIK3R6, PIK3R5, KDR, NFKB1, VEGFC, VEGFB
